Organism: Bos taurus
Type: enzyme
EC: 5.3.1.1, 4.2.3.3
General function: Carbohydrate transport and metabolism

Reactions:
Dihydroxyacetone phosphate <=> D-Glyceraldehyde 3-phosphate

Associated metabolites:
D-Glyceraldehyde 3-phosphate; Dihydroxyacetone phosphate

Pathways:
Carbohydrate biosynthesis; Carbohydrate degradation; D-glyceraldehyde 3-phosphate from glycerone phosphate: step 1/1; Fructose and Mannose Degradation (SMP0087197); Gluconeogenesis (SMP0087223); Gluconeogenesis.; Glycolysis (SMP0087222)

Protein: Triosephosphate isomerase (gene TPI1, UniProt Q5E956, BMDBP00696)